Class: catalytic receptor

Ligands:
1. 7-BIA (inhibitor, inhibition; pIC50 5.5-6.0; human; PMID 30348770)

Rank order of potency: netrin-G3 ligand (None)

Target: RTP Type D
Family: Receptor tyrosine phosphatase (RTP) family
Genes: human PTPRD; mouse Ptprd; rat Ptprd